L-kynurenine degradation in Burkholderia mallei (strain NCTC 10247)

Class: Amino-acid degradation

Sub-pathway: L-alanine and anthranilate from L-kynurenine
Step 1 of 1: Kynureninase, gene kynU (BMA10247_0099), UniProt A3MHE2, EC 3.7.1.3
  L-kynurenine + H2O = anthranilate + L-alanine + H(+) [RHEA:16813]
  3-hydroxy-L-kynurenine + H2O = 3-hydroxyanthranilate + L-alanine + H(+) [RHEA:25143]
  Cofactors: pyridoxal 5'-phosphate
  Evidence for the pathway: by sequence model
